EC 1.14.12.24: 2,4-dinitrotoluene dioxygenase

Reaction catalysed:
- 2,4-dinitrotoluene + NADH + O2 = 4-methyl-5-nitrocatechol + nitrite + NAD(+)
Comments:
- This enzyme, characterized from the bacterium Burkholderia sp. strain DNT, is a member of the naphthalene family of bacterial Rieske non-heme iron dioxygenases.
- It comprises a multicomponent system, containing a Rieske [2Fe-2S] ferredoxin, an NADH-dependent flavoprotein reductase (EC 1.18.1.3), and an alpha3beta3 oxygenase.
- The enzyme forms a cis-dihydroxylated product that spontaneously rearranges to form a catechol with accompanying release of nitrite.
- It does not act on nitrobenzene. cf. EC 1.14.12.23.
Class: Oxidoreductases (EC 1.-.-.-) > Acting on paired donors, with incorporation or reduction of molecular oxygen. The oxygen incorporated need not be derived from O2 (EC 1.14.-.-) > With NADH or NADPH as one donor, and incorporation of two atoms of oxygen into one donor (EC 1.14.12.-)
Rhea reactions: 2,4-dinitrotoluene + NADH + O2 = 4-methyl-5-nitrocatechol + nitrite + NAD(+) (RHEA:46760)
Cofactors recorded on its proteins: [2Fe-2S] cluster (1), Fe(2+) (1)

Swiss-Prot proteins (1 in 1 organisms):
- Burkholderia sp. (strain RASC): dntAc (Q45695)
